Automatic matches of the figure's words to Homo sapiens gene names (unchecked): CXCL3, CXCL1, CXCL6, CXCL2, PPBP, EPAS1, CXCL11, CXCL5, CXCL14, PF4, HIF3A, CXCL8, CXCL9, CD40LG, CXCL13, ARNT2, CXCL12, ARNT, CXCL10, HIF1A, CD40

Caption: Proposed framework for continuous recruitment of T cells into the gut mucosa through CD40/CD40L dependent mechanisms. In the early stages of mucosal inflammation, local T cells become activated and express CD40L, binding to and activating CD40+ mesenchymal (HIF) and endothelial (HIMEC) cells. HIF and HIMEC start secreting chemokines that attract more T cells that transmigrate into the interstitial space, become activated, and express CD40L, initiating a new cycle of chemokine secretion by non-immune cells which results in additional T cell recruitment. Activated T cells and platelets in the circulation of inflammatory bowel disease (IBD) patients contribute to this process through expression of CD40L on their surface. This framework supports the notion of a non-immune, cell mediated, antigen independent mechanism perpetuating IBD.
Paper: The CD40/CD40L costimulatory pathway in inflammatory bowel disease. S Danese, et al. Gut. 2004 Jul;53(7):1035-1043. PMC1774101, F3
Pathway figure: Proposed framework for continuous recruitment of T cells into the gut mucosa through CD40/CD40L dependent mechanisms
